Pathway figure: Working model demonstrating the regulation of Hippo signaling during ovulation
Paper: Ovulatory signals alter granulosa cell behavior through YAP1 signaling. Tianyanxin Sun, et al. Reprod Biol Endocrinol. 2019;17:113. PMC6935177, F9
Automatic matches of the figure's words to Homo sapiens gene names (unchecked): MST1, LATS1, LATS2, STAR
Automatic matches of the figure's words to Mus musculus gene names (unchecked): Mst1, Lats1, Lats2, Apk, Star

Caption: Working model demonstrating the regulation of Hippo signaling during ovulation. Brefore the LH surge, cumulus cells are under the influence of oocyte factors that signal in part through SMAD2/3 mediated pathways to suppress Hippo pathway components and therefore activate YAP1 which stimulates proliferation and/or survival while blocking differentiation. After the LH surge and induction of EGF-like peptides, the Hippo pathway is transiently activated followed by YAP1 degradation which allows cumulus cells to terminally differentiate
